ERBB2-ERBB4 signaling pathway 2 (Mouse)
Organism: Mus musculus
Type: Gene Ontology causal activity model
Sourced from: gomodel:R-HSA-1227986
Gene products: Adam17, Erbb2, Erbb4, Ereg

Activities:
1. metallopeptidase activity, enabled by Adam17 [PMID 14993236]
   input: Ereg [PMID 14993236]
   occurs in: plasma membrane [PMID 14993236]
   part of: signaling receptor ligand precursor processing [PMID 14993236]
   is causally upstream of, positive effect (+) step 2 (Ereg receptor ligand activity)
2. receptor ligand activity, enabled by Ereg [PMID 9556621]
   input: Erbb4 [PMID 9556621]
   occurs in: extracellular region [PMID 9556621]
   part of: ERBB2-ERBB4 signaling pathway [PMID 9556621]
   directly positively regulates (+) step 3 (Erbb4 transmembrane receptor protein tyrosine kinase activity) [PMID 9556621]
3. transmembrane receptor protein tyrosine kinase activity, enabled by Erbb4 [PMID 9556621]
   occurs in: plasma membrane [PMID 9556621]
   part of: ERBB2-ERBB4 signaling pathway [PMID 9556621]
   directly positively regulates (+) step 4 (Erbb2 protein tyrosine kinase activity) [PMID 9556621]
4. protein tyrosine kinase activity, enabled by Erbb2 [PMID 9556621]
   occurs in: plasma membrane [PMID 9556621]
   part of: ERBB2-ERBB4 signaling pathway [PMID 9556621]